Cryz (MGI:MGI:88527)
GO-CAM causal activity model. Organism: Mus musculus.

Annotated activities:
- Cryz has NADP binding [sequence orthology: PMID 9154917]
- Cryz has quinone reductase (NADPH) activity [sequence orthology: PMID 9154917]